Ligand: o-F-amidine
Type: synthetic organic

Targets:
- peptidyl arginine deiminase 1 [PADI1] (inhibitor, irreversible inhibition, selective; pIC50 5.8; human; PMID 21882827)
- peptidyl arginine deiminase 4 [PADI4] (inhibitor, irreversible inhibition, selective; pIC50 5.7; human; PMID 21882827)